NTC20 (SGD:S000000392)
Organism: Saccharomyces cerevisiae S288C
Type: Gene Ontology causal activity model

Annotated activities:
- NTC20 acts in mRNA splicing, via spliceosome [genetic interaction: PMID 11018040]
Other statements:
- NTC20 (contributes to first spliceosomal transesterification activity) [curator inference: PMID 11018040]
- NTC20 (part of Prp19 complex) [direct assay: PMID 11018040]
- NTC20 (part of U2-type catalytic step 1 spliceosome) [direct assay: PMID 11018040]